Organism: Bos taurus
Type: enzyme
General function: Involved in nucleic acid binding

Associated metabolites:
trans-Aconitic acid

Protein: SART3 protein (gene SART3, UniProt A7MB01, BMDBP01681)